A compound

Properties:
Formula: C30H48O
Exact mass: 424.3705
Mol weight: 424.70

Name of this compound: Lupenone
KEGG compound C16990

Cross-references:
CAS: 1617-70-5
PubChem: 96023476
ChEBI: 67823
KNApSAcK: C00019220
J-GLOBAL: J82.270A
